Pathway figure: Pathways for equol-induced apoptosis in MGC-803 cells
Paper: Equol Induces Mitochondria-Dependent Apoptosis in Human Gastric Cancer Cells via the Sustained Activation of ERK1/2 Pathway. Zhiping Yang, et al. Mol Cells. 2016 Oct 31;39(10):742-749. PMC5104882, Fig. 7
Candidate Homo sapiens genes, from OCR of the figure and alias matching: PARP2, TNKS, PARP10, DYM, PARP3, PARP9, BIRC2, TNFRSF10C, FAS, TNFRSF10A, TNFRSF1B, PARP8, TNKS2, TNFRSF10B, PARP4, TIPARP, BID, PARP1, TNFRSF1A, PARP11, PARP12, PARP16, PARP15, PARP6, TNFRSF10D, PARP14

Caption: Overview of the pathways for equol-induced apoptosis in MGC-803 cells
